Pathway: 2-deoxy-D-ribose 1-phosphate degradation
Organism: Streptococcus pyogenes serotype M28 (strain MGAS6180)

Class: Carbohydrate degradation

Sub-pathway: D-glyceraldehyde 3-phosphate and acetaldehyde from 2-deoxy-alpha-D-ribose 1-phosphate
Step 1 of 2: Phosphopentomutase, gene deoB (M28_Spy0676), UniProt Q48U17, EC 5.4.2.7
  2-deoxy-alpha-D-ribose 1-phosphate = 2-deoxy-D-ribose 5-phosphate [RHEA:27658]
  alpha-D-ribose 1-phosphate = D-ribose 5-phosphate [RHEA:18793]
  Cofactors: Mn(2+)
  Location: Cytoplasm
  Function: Isomerase that catalyzes the conversion of deoxy-ribose 1-phosphate (dRib-1-P) and ribose 1-phosphate (Rib-1-P) to deoxy-ribose 5-phosphate (dRib-5-P) and ribose 5-phosphate (Rib-5-P), respectively.
  Evidence for the pathway: by sequence model
Step 2 of 2: Deoxyribose-phosphate aldolase, gene deoC (M28_Spy1578), UniProt Q48RH2, EC 4.1.2.4
  2-deoxy-D-ribose 5-phosphate = D-glyceraldehyde 3-phosphate + acetaldehyde [RHEA:12821]
  Location: Cytoplasm
  Evidence for the pathway: by sequence model
